Reaction: syn-Copalyl diphosphate <-> Aphidicol-15-ene (SABIO-RK)
Pathways: Diterpenoid biosynthesis
KEGG Reaction: R06315